A lipid-related gene of Rattus norvegicus (LIPID MAPS Proteome Database).

EC Number: 5.3.99.2
Summary: catalyzes conversion of prostaglandin H2 to prostaglandin D2, a major prostaglandin that mediates sleep, body temperature, hormone release, and odor responses [RGD, Feb 2006]
Catalytic Activity: (5Z,13E,15S)-9-alpha,11-alpha-epidioxy-15- hydroxyprosta-5,13-dienoate = (5Z,13E,15S)-9-alpha,15-dihydroxy- 11-oxoprosta-5,13-dienoate.
Function: Catalyzes the conversion of PGH2 to PGD2, a prostaglandin involved in smooth muscle contraction/relaxation and a potent inhibitor of platelet aggregation. Involved in a variety of CNS functions, such as sedation, NREM sleep and PGE2-induced allodynia, and may have an anti-apoptotic role in oligodendrocytes. Binds small non-substrate lipophilic molecules, including biliverdin, bilirubin, retinal, retinoic acid and thyroid hormone, and may act as a scavenger for harmful hydrophopic molecules and as a secretory retinoid and thyroid hormone transporter. Possibly involved in development and maintenance of the blood-brain, blood-retina, blood-aqueous humor and blood-testis barrier. It is likely to play important roles in both maturation and maintenance of the central nervous system and male reproductive system. {ECO:0000269 PubMed:10387044, ECO:0000269 PubMed:10650953, ECO:0000269 PubMed:11058225, ECO:0000269 PubMed:9188476}.
Induction: By IL-1 beta and thyroid hormone. Probably induced by dexamethasone, dihydrotestosterone, progesterone, retinoic acid and retinal. Repressed by the Notch-Hes signaling pathway. {ECO:0000269 PubMed:10650953, ECO:0000269 PubMed:12488457, ECO:0000269 PubMed:9582446, ECO:0000269 PubMed:9746734}.
Similarity: Belongs to the calycin superfamily. Lipocalin family
Subcellular Location: Rough endoplasmic reticulum. Nucleus membrane. Golgi apparatus. Cytoplasm, perinuclear region. Secreted. Note=Detected on rough endoplasmic reticulum of arachnoid and menigioma cells. Localized to the nuclear envelope, Golgi apparatus, secretory vesicles and spherical cytoplasmic structures in arachnoid trabecular cells, and to circular cytoplasmic structures in meningeal macrophages and perivascular microglial cells. In oligodendrocytes, localized to the rough endoplasmic reticulum and nuclear envelope. In retinal pigment epithelial cells, localized to distinct cytoplasmic domains including the perinuclear region. Also secreted.
Subunit: Monomer
Tissue Specificity: Abundant in the brain and CNS, where it is expressed in tissues of the blood-brain barrier and secreted into the cerebro-spinal fluid. In the eye, it is expressed in the pigmented epithelium of the retina and the nonpigmented epithelium of the iris and ciliary body, and accumulates within the interphotoreceptor matrix, photoreceptors, and aqueous and vitreous humors. In the male reproductive system, it is expressed in the testis and epididymis, and is secreted into the seminal fluid. It has also been detected in the cochlea. {ECO:0000269 PubMed:10650953, ECO:0000269 PubMed:11058225, ECO:0000269 PubMed:11565799, ECO:0000269 PubMed:2642896, ECO:0000269 PubMed:8415655, ECO:0000269 PubMed:8599604, ECO:0000269 PubMed:8815894, ECO:0000269 PubMed:9430563, ECO:0000269 PubMed:9746734}.
KEGG pathways: Arachidonic acid metabolism; Metabolic pathways
Reactome pathways: Arachidonic acid metabolism; Metabolism; Metabolism of lipids and lipoproteins; Synthesis of Prostaglandins (PG) and Thromboxanes (TX)
GO function: fatty acid binding (IEA); prostaglandin-D synthase activity (IDA); retinoid binding (IDA); transporter activity (IDA)
GO process: prostaglandin biosynthetic process (IDA); regulation of circadian sleep/wake cycle, sleep (ISS); response to glucocorticoid (IEP); transport (IDA)
GO component: extracellular region (IDA); extracellular space (IDA); extracellular vesicular exosome (IEA); Golgi apparatus (IDA); membrane (IEA); nuclear envelope (NAS); rough endoplasmic reticulum (ISS)
Domains: Calycin; Calycin-like; Lipocalin; Lipocalin family conserved site; Lipocalin/cytosolic fatty-acid binding domain; Prostaglandin D synthase

Name of this entry: Ptgds, prostaglandin D2 synthase (brain) (Rattus norvegicus).